MNXR203025: reaction in the MetaNetX namespace

Reaction: L-aspartyl-L-lysine [side 1] = L-aspartyl-L-lysine [side 2]
Mass and charge balanced. Transport between compartments.

The same reaction in each source database:
- Rhea 79411: L-aspartyl-L-lysine(out) = L-aspartyl-L-lysine(in)
